Candidate Homo sapiens genes, from OCR of the figure and alias matching: EGF, IL6, LIF, SRC, STAT3, ZEB1, SNAI2, CDH1, CDH2, CTNNB1, MEF2C, BAD, FOXO3

Caption: Proposed MEK5 regulation in breast cancer: Similarly to MEK5/ERK5 pathway activation in physiologically healthy tissue, activation may occur through extracellular stressors, mitogens or cytokine activation to promote survival, anti-apoptotic signaling and proliferation of cancer cells. Some of the microarray analysis of breast cancer tissue samples as well as experiments completed by our laboratory suggests that activation of this pathway may lead to epithelial mesenchymal transitions (EMT), metastasis and invasion especially in more aggressive phenotypes of breast cancer.
Paper: MEK5/ERK5 Pathway: The first fifteen years. Barbara A. Drew, et al. Biochim Biophys Acta. ;1825(1):37-48. PMC3954580, Fig. 5
Pathway figure: MEK5/ERK5 Pathway: The first fifteen years.
